AKAP11
Type: protein
Organism: Homo sapiens
Identifier: Q9UKA4
Protein name: A-kinase anchor protein 11

Targets:
AKAP11 up-regulates the activity of IQGAP2 by binding. PMID 21776420
AKAP11 up-regulates the quantity of PKA (protein family) by binding. PMID 21776420
AKAP11 down-regulates the activity of GSK3B by binding; regulator modified by phosphorylation:Thr1136. PMID 26088133
AKAP11 down-regulates the activity of PKA (protein family) by binding. PMID 26088133